TH: innate immunity interactions
Curated in InnateDB. Organism: Homo sapiens.

- Phosphorylation of TH by Mapk1 (phosphorylation; Mapk1 as enzyme, TH as enzyme target). protein kinase assay, PMID 7901013